Left side:
- urate [7,9-dihydro-1H-purine-2,6,8(3H)-trione] (outside): CHEBI:17775; formula C5H4N4O3, charge 0; SMILES O=c1[nH]c(=O)c2[nH]c(=O)[nH]c2[nH]1
- succinate [succinate(2−)] (inside): CHEBI:30031; formula C4H4O4, charge -2; SMILES O=C([O-])CCC(=O)[O-]
Right side:
- urate [7,9-dihydro-1H-purine-2,6,8(3H)-trione] (inside): CHEBI:17775; formula C5H4N4O3, charge 0; SMILES O=c1[nH]c(=O)c2[nH]c(=O)[nH]c2[nH]1
- succinate [succinate(2−)] (outside): CHEBI:30031; formula C4H4O4, charge -2; SMILES O=C([O-])CCC(=O)[O-]
Reaction SMILES (left to right): O=C1NC(=O)C2=C(N1)NC(=O)N2.O=C([O-])CCC(=O)[O-]>>O=C1NC(=O)C2=C(N1)NC(=O)N2.O=C([O-])CCC(=O)[O-]
Status: approved, transport across a membrane, chemically balanced.

Enzymes curated in Swiss-Prot (1 proteins, 1 organisms):
- Homo sapiens (Human): SLC22A13, Solute carrier family 22 member 13 (Q9Y226; physiological direction left-to-right; experimental; PMID:18411268, PMID:31780526, PMID:35462902)

Literature: PMID:18411268

These participants make up RHEA:72007: urate(out) + succinate(in) = urate(in) + succinate(out)
Specific form of: urate(out) + a dicarboxylate(in) = urate(in) + a dicarboxylate(out) (RHEA:76135)
